Pathway figure: Threshold-setting by noise canceling and overriding pathways in 1-MeAde signaling
Paper: Two new competing pathways establish the threshold for cyclin-B–Cdk1 activation at the meiotic G2/M transition. Daisaku Hiraoka, et al. J Cell Sci. 2016 Aug 15;129(16):3153-3166. PMC5004895, F8

Caption: A model for threshold-setting by noise canceling and overriding pathways in 1-MeAde signaling. (A) In unstimulated immature oocytes, an unknown phosphatase for Akt substrates is active (PPase X), and all pathways shown in B and C with colors are inactive. (B) When oocytes receive a subthreshold 1-MeAde stimulus, the atypical Gβγpathway (cyan) works cooperatively with the PI3K–Akt pathway (green) to phosphorylate Myt1 and Cdc25, thereby initiating activation of cyclin-B–Cdk1. However, cyclin-B–Cdk1 activates cyclin-B–Cdk1-dependent negative feedback (magenta), resulting in activation of an unknown phosphatase (note that here we drew this phosphatase as the PPase X, although it remains unclear whether they are the same molecule or not), thereby dephosphorylating Cdc25 and Myt1. Finally, cyclin-B–Cdk1 is inactivated by suppressive phosphorylation without reaching maximum activity. Although the cyclin-B–Cdk1-dependent positive-feedback pathway (black arrow from cyclin-B–Cdk1) might be partially activated, it is inactivated along with cyclin-B–Cdk1 before formation of an autonomously sustainable positive-feedback loop. (C) When oocytes receive supra-threshold 1-MeAde stimulus, the atypical Gβγpathway and PI3K–Akt pathway activate cyclin-B–Cdk1. Although cyclin-B–Cdk1-dependent negative feedback might be active under these conditions, the atypical Gβγpathway would be strongly activated enough to override this negative-feedback mechanism to maintain phosphorylation of Akt substrates. Thus, cyclin-B–Cdk1 reaches maximum activity through a fully functional positive-feedback loop, and oocytes irreversibly undergo the meiotic G2/M transition.
